SMAD5-AS1 (Homo sapiens): relations recorded in Comparative Toxicogenomics Database
This database curates links between chemicals and genes. Its gene-to-gene pairs are inferred by rule, often only because both genes are linked to the same chemical, so the cited papers may not show a direct effect.

SMAD5-AS1 controls expression of SMAD5 [PMID 33656867].
SMAD5-AS1 is affected by Lactic Acid [PMID 30851411]; aflatoxin B1 [PMID 27153756]; butanal [PMID 26079696]; cisplatin [PMID 27392435]; cyclosporin A [PMID 27989131]; formaldehyde [PMID 27664576]; hydroquinone [PMID 31256213]; hydroxyl [PMID 33656867]; nickel atom [PMID 24768652]; ozone [PMID 33656867]; silicon dioxide [PMID 25895662]; valproic acid [PMID 29154799].